Organism: Clostridioides difficile 630
EC: 1.1.1.267
Specific function: Catalyzes the NADP-dependent rearrangement and reduction of 1-deoxy-D-xylulose-5-phosphate (DXP) to 2-C-methyl-D-erythritol 4-phosphate (MEP).
Domains: DXP_redisom_C (PF08436), DXP_reductoisom (PF02670), DXPR_C (PF13288)

Associated metabolites:
2-C-Methyl-D-erythritol

Pathways:
Biosynthesis of secondary metabolites (map01110); isopentenyl diphosphate biosynthesis via DXP pathway; Terpenoid backbone biosynthesis (map00900)

Gene Ontology:
Biological process: terpenoid biosynthetic process; isopentenyl diphosphate biosynthetic process, methylerythritol 4-phosphate pathway
Molecular function: metal ion binding; NADPH binding; 1-deoxy-D-xylulose-5-phosphate reductoisomerase activity

References:
PMID 16804543

Protein: 1-deoxy-D-xylulose 5-phosphate reductoisomerase (gene DXR, UniProt Q185R8, HMDBP12224); also called DXP reductoisomerase, 1-deoxyxylulose-5-phosphate reductoisomerase, 2-C-methyl-D-erythritol 4-phosphate synthase